Possible Homo sapiens genes, matched automatically to the figure's text: PIK3CA, PIK3CB, PIK3CD, PIK3CG, PIK3R3, PIK3R4, PIK3R5, PIK3R6, PIK3R1, PIK3R2, AKT1, AKT2, AKT3, FOXG1, FOXH1, FOXM1, FOXQ1, FOXS1, FOXA1, FOXA2, FOXA3, FOXB1, FOXB2, FOXC1, FOXC2, FOXD1, FOXD2, FOXD3, FOXD4, FOXE1, FOXE3, FOXF1, FOXF2, FOXI1, FOXI2, FOXI3, FOXJ1, FOXJ2, FOXJ3, FOXK1, FOXK2, FOXL1, FOXL2, FOXN1, FOXN2, FOXN3, FOXN4, FOXO1, FOXO3, FOXO4, FOXO6, FOXP1, FOXP2, FOXP3, FOXP4, FOXR1, FOXR2, FOXD4L1, FOXD4L3, FOXD4L4, FOXD4L5, FOXD4L6, JUN, JUNB, JUND

Caption: Upon muscle dissociation or injury, skeletal muscle stem cells (MuSCs) exit quiescence, become activated, then proliferate and will eventually differentiate into fused myofibres. PI3K activation promotes quiescence exit through an AKT‐mTORC1‐Jun pathway. Constitutive PI3K signalling leads to activation and differentiation without injury while MuSCs fail to exit quiescence in a MuSC‐specific PI3K mutant. FoxO3 is interacting with PI3K signalling to control quiescence exit. Altogether Wang et al () identify a PI3K‐mTORC1‐Jun/FoxO3a signalling axis that is both required and sufficient to promote MuSC quiescence exit and early activation.
Paper: Waking up muscle stem cells: PI3K signalling is ringing. Frederic Relaix, et al. EMBO J. 2018 Apr 13;37(8):e99297. PMC5897781, F1
Pathway figure: Waking up muscle stem cells: PI3K signalling is ringing
